24 reactions in ModelSEED biochemistry, ordered through shared intermediates.

1. rxn09475 | acyl-CoA oxidase | O2 + strcoa => H2O2 + (2E)-Octadecenoyl-CoA | EC 1.3.3.6
2. rxn24391 | 3-hydroxystearoyl-dehydratase | (3R)-3-hydroxy-stearoyl-CoA <=> H2O + (2E)-Octadecenoyl-CoA | EC 4.2.1.-, 4.2.1.119; dG'0 0.6 +/- 0.4 kcal/mol (eQuilibrator)
3. rxn09476 | acyl-CoA oxidase | O2 + Palmitoyl-CoA => H2O2 + (2E)-Hexadecenoyl-CoA | EC 1.3.3.6
4. rxn09477 | acyl-CoA oxidase | O2 + Myristoyl-CoA => H2O2 + (2E)-Tetradecenoyl-CoA | EC 1.3.3.6
5. rxn09478 | acyl-CoA oxidase | O2 + Lauroyl-CoA => H2O2 + (2E)-Dodecenoyl-CoA | EC 1.3.3.6
6. rxn09479 | acyl-CoA oxidase | O2 + Decanoyl-CoA => H2O2 + (2E)-Decenoyl-CoA | EC 1.3.3.6
7. rxn37285 | AtECH2 | (R)-3-hydroxydecanoyl-CoA <=> H2O + (2E)-Decenoyl-CoA | EC 4.2.1.119; dG'0 0.6 +/- 0.4 kcal/mol (eQuilibrator)
8. rxn19050 | RXN-12669.c | O2 + Octanoyl-CoA => H2O2 + (2E)-Octenoyl-CoA | EC 1.3.3.6
9. rxn19057 | 2,3,4-saturated fatty acyl-CoA synthetase | ATP + CoA + CPD66-39 <=> PPi + AMP + Saturated-Fatty-Acyl-CoA | EC 6.2.1.3
10. rxn19961 | 3-ketothiolase | Acetyl-CoA + Saturated-Fatty-Acyl-CoA <=> CoA + 3-KETOACYL-COA | EC 2.3.1.16
11. rxn22098 | 3-hydroxy-behenoyl-CoA dehydratase | (3R)-3-hydroxy-behenoyl-CoA <=> H2O + (2E)-docosenoyl-CoA | EC 4.2.1.-, 4.2.1.119; dG'0 0.6 +/- 0.4 kcal/mol (eQuilibrator)
12. rxn22099 | 3-hydroxy-lignoceroyl-CoA dehydratase | (3R)-3-hydroxy-lignoceroyl-CoA <=> H2O + (2E)-lignocerenoyl-CoA | EC 4.2.1.-, 4.2.1.119; dG'0 0.6 +/- 0.4 kcal/mol (eQuilibrator)
13. rxn22100 | 3-hydroxy-cerotoyl-CoA dehydratase | (3R)-3-hydroxy-cerotoyl-CoA <=> H2O + (2E)-cerotenoyl-CoA | EC 4.2.1.-, 4.2.1.119; dG'0 0.6 +/- 0.4 kcal/mol (eQuilibrator)
14. rxn23565 | 3-hydroxy-arachidoyl-CoA dehydratase | (3R)-3-hydroxy-arachidoyl-CoA <=> H2O + (2E)-arachidoenoyl-CoA | EC 4.2.1.-, 4.2.1.119; dG'0 0.6 +/- 0.4 kcal/mol (eQuilibrator)
15. rxn24390 | AtECH2 | D-3-HYDROXYACYL-COA <=> H2O + TRANS-D2-ENOYL-COA | EC 4.2.1.119, 4.2.1.17
16. rxn31221 | acyl-CoA oxidase | O2 + Butyryl-CoA => H2O2 + Crotonyl-CoA | EC 1.3.3.6
17. rxn03874 | R05595 | H2O + Crotonyl-CoA <=> 3-Hydroxybutanoyl-CoA | EC 4.2.1.119, 4.2.1.17, 4.2.1.55; dG'0 -0.9 +/- 0.2 kcal/mol (openTECR)
18. rxn31260 | acyl-CoA oxidase | O2 + Hexanoyl-CoA => H2O2 + (2E)-Hexenoyl-CoA | EC 1.3.3.6
19. rxn35686 | acyl-CoA oxidase | O2 + Behenoyl-CoA => H2O2 + (2E)-docosenoyl-CoA | EC 1.3.3.6
20. rxn35687 | acyl-CoA oxidase | O2 + Lignoceroyl-CoA => H2O2 + (2E)-lignocerenoyl-CoA | EC 1.3.3.6
21. rxn35688 | acyl-CoA oxidase | O2 + Icosanoyl-CoA => H2O2 + (2E)-arachidoenoyl-CoA | EC 1.3.3.6
22. rxn35689 | acyl-CoA oxidase | O2 + cerotoyl-CoA => H2O2 + (2E)-cerotenoyl-CoA | EC 1.3.3.6
23. rxn44929 | unnamed reaction | NAD + D-3-HYDROXYACYL-COA <=> NADH + H+ + 3-KETOACYL-COA
24. rxn21320 | RXN-11026.c | O2 + Saturated-Fatty-Acyl-CoA <=> H2O2 + TRANS-D2-ENOYL-COA | EC 1.3.3.6

The MetaCyc pathway above is fatty acid β-oxidation (peroxisome, yeast).
Classes: Fatty Acid Degradation; Fatty Acid and Lipid Degradation; Degradation/Utilization/Assimilation
Contained in: fatty acid β-oxidation VI (peroxisome)